MNXR174950: oligopeptide-transporting ATPase

Reaction: H(+) (MNXM1) [side 1] + ADP (MNXM40333) [side 1] + D-alanyl-(R)-lactate (MNXM8485) [side 1] + phosphate (MNXM9) [side 1] = ATP (MNXM3) [side 1] + D-alanyl-(R)-lactate (MNXM8485) [side 2] + H2O (WATER) [side 1]
Mass and charge balanced. Transport between compartments.
Compounds:
- H(+) (MNXM1; mnx:PROTON), H, charge 1, SMILES [H+]
- ADP (MNXM40333; chebi:456216), C10H12N5O10P2, charge -3, SMILES NC1=NC=NC2=C1N=CN2[C@@H]1O[C@H](COP(=O)([O-])OP(=O)([O-])[O-])[C@@H](O)[C@H]1O
- D-alanyl-(R)-lactate (MNXM8485; chebi:61166), C6H11NO4, charge 0, SMILES C[C@@H]([NH3+])C(=O)O[C@H](C)C(=O)[O-]
- phosphate (MNXM9; chebi:43474), HO4P, charge -2, SMILES [H]OP(=O)([O-])[O-]
- ATP (MNXM3; chebi:30616), C10H12N5O13P3, charge -4, SMILES NC1=NC=NC2=C1N=CN2[C@@H]1O[C@H](COP(=O)([O-])OP(=O)([O-])OP(=O)([O-])[O-])[C@@H](O)[C@H]1O
- H2O (WATER; mnx:WATER), H2O, charge 0, SMILES [H]O[H]
EC numbers: 3.6.3.23 (Transferred entry: 7.4.2.6)

The same reaction in each source database:
- ModelSEED rxn18637 (oligopeptide-transporting ATPase; 3.6.3.23-RXN.ce.metaexp.CPD-12247_CPD-12247; ATP phosphohydrolase (oligopeptide-importing); oligopeptide permease): H2O [inside] + ATP [inside] + D-Alanyl-(R)-lactate [outside] = ADP [inside] + Phosphate [inside] + H+ [inside] + D-Alanyl-(R)-lactate [inside]
